The TLR signalling pathways with highlighted gene polymorphisms involved in OA susceptibility
The Role of Genetics and Epigenetic Regulation in the Pathogenesis of Osteoarthritis. Kajetan Kiełbowski, et al. Int J Mol Sci. 2023 Jul;24(14). PMC10381003, F2

Schematic illustration of the TLR signalling pathways with highlighted gene polymorphisms involved in OA susceptibility. IRAK—interleukin-1 receptor-associated kinase; MyD88—myeloid differentiation primary response 88; TLR—Toll-like receptor; TRAF–TNF receptor-associated factor; TRIF–TIR-domain-containing adaptor-inducing interferon B

Candidate Homo sapiens genes, from OCR of the figure and alias matching: TLR9, TLR7, TLR8, TLR2, TLR1, TLR6, TLR5, TLR4, MYD88, TLR3, TRAF3, TRAF6, IRF3
